A drug group

[Class]
- Antiviral
- DG03198  Anti-HCV agent
- DG02001  HCV NS3/4A protease inhibitor

The drug group described above: Glecaprevir
KEGG drug group DG01983

[Members]
- D10814  Glecaprevir (USAN/INN)
- D10815  Glecaprevir hydrate (JAN)
